alpha-N-Peptidyl-L-glutamate
KEGG compound C03904

Properties
Formula: C9H13N3O6R2(C2H2NOR)n

Reactions
alpha-N-Peptidyl-L-glutamine + H2O <=> alpha-N-Peptidyl-L-glutamate + Ammonia (R04341, EC 3.5.1.43)

Comment
Generic compound in reaction hierarchy

Cross-references
PubChem: 6635
